Caption: Red color indicates down regulated genes and green color indicates up-regulated genes. Intensity of the colors indicates the fold change. Circle represents the fold change under non-inoculated and incubated, condition (I-NI) a. The square represents the fold change under inoculated, incubated (I-I) b conditions. The recognition of pathogen-associated molecular pattern (PAMP) initiate PAMP trigger immunity via the activation of cysteine-rich receptor-like protein kinase (CRK), cyclic nucleotide gated channel (CNGC), calcium-dependent protein kinase (CDPK), respiratory burst oxidase homolog (Rboh), calcium-binding protein CML (CaM/CML), and NADPH oxidase. The activation of PAMP trigger immunity initiate the production of reactive oxygen species (ROS), which might activate the plant hypersensitive response (HR), cell wall reinforcement, as well as stomata closure. Defense responses are also instigated upon recognition of the fungal effectors in the host cell by serine/threonine-protein kinase PBS (PBS) and the activation of MAP kinase cascades such as mitogen-activated protein kinase kinase kinase (MAPKKK), mitogen-activated protein kinase kinase (MAPKK), and mitogen-activated protein kinase (MAPK). Effectors triggered immunity (ETI) initiate the production of several pathogen related proteins such as PR-1, β-1,3-glucanase (PR-2), chitinase II/V (PR-3), thaumatin-like (PR-5), and lipid-transfer protein (PR-14). Both PAMP triggered immunity and effectors triggered immunity alternate the production of salicylic acid (SA) and jasmonic acid (JA) by the action of distinct transcription factors WRKY such as WRKY 75, WRKY 70, WRKY 18, and WRKY 33. Pathogen-triggered SA signaling also by the activation of serine/threonine-protein kinase2 (SRK2), auxin receptors, and abscisic acid responsive element binding factor (ABF).
Paper: Global transcriptome changes in perennial ryegrass during early infection by pink snow mould. Mallikarjuna Rao Kovi, et al. Sci Rep. 2016;6:28702. PMC4921834, Figure 7
Pathway figure: Global transcriptome changes in perennial ryegrass during early infection by pink snow mould
